Reaction catalysed:
- L-quinate + a quinone = 3-dehydroquinate + a quinol
Rhea reactions: L-quinate + a quinone = 3-dehydroquinate + a quinol (RHEA:23672)
Cofactors recorded on its proteins: pyrroloquinoline quinone (2)
Pathways recorded on its proteins:
- Aromatic compound metabolism; 3,4-dihydroxybenzoate biosynthesis; 3-dehydroquinate from D-quinate (PQQ route) (2)

Swiss-Prot proteins (2 in 2 organisms):
- Acinetobacter baylyi (strain ATCC 33305 / BD413 / ADP1): quiA (Q59086)
- Xanthomonas campestris pv. juglandis (Xanthomonas arboricola pv. juglandis): qumA (Q9XD78)

This is EC 1.1.5.8, quinate/shikimate dehydrogenase (quinone).
Other names: NAD(P)(+)-independent quinate dehydrogenase; quinate dehydrogenase (quinone)
Class: Oxidoreductases (EC 1.-.-.-) > Acting on the CH-OH group of donors (EC 1.1.-.-) > With a quinone or similar compound as acceptor (EC 1.1.5.-)
Comments:
- The enzyme is membrane-bound.
- Does not use NAD(P)(+) as acceptor.
- Contains pyrroloquinoline-quinone. cf. EC 1.1.1.24, EC 1.1.1.1.25, and EC 1.1.1.282.
- Formerly EC 1.1.99.25.
